# Influenza B virus Victoria lineage haemagglutinin, recombinant Drug Metabolism (SMP0130333)

Organism: Homo sapiens
Category: Metabolite Pathway / Metabolic

## Compounds and other labels in the diagram
Amino acids; Protein